Koduru2022 - Lactococcus lactis subsp. cremoris MG1363 (BioModels MODEL2210190011): genome-scale metabolic model of Lactococcus lactis
GEM reconstruction for Lactococcus lactis subsp. cremoris MG1363

The model has 1100 reactions, 939 metabolites and 646 genes. Metabolites by compartment: cytosol 798, unknownCompartment2 141.

Subsystems (reactions, genes):
- Transport reactions: 152, 107
- Exchange: 127, 0
- Purine and pyrimidine metabolism: 118, 68
- Vitamin compounds metabolism: 107, 89
- Fatty acid biosynthesis: 81, 16
- Alternate carbon metabolism: 53, 51
- Not in pathways: 47, 50
- Phenylalanine, tyrosine and tryptophan biosynthesis: 33, 26
- Glycerophospholipid metabolism: 30, 22
- Starch and sucrose metabolism: 30, 11
- Terpenoid compounds metabolism: 27, 25
- Cysteine and methionine metabolism: 27, 16
- Glycolysis / Gluconeogenesis: 25, 22
- Aminoacyl-tRNA biosynthesis: 24, 28
- Pyruvate metabolism: 19, 24
- Lysine biosynthesis: 19, 12
- Peptidoglycan biosynthesis: 18, 18
- Arginine and proline metabolism: 17, 17
- Alanine, aspartate and glutamate metabolism: 16, 22
- Glycine, serine and threonine metabolism: 15, 17
- Valine, leucine and isoleucine biosynthesis: 12, 7
- Butanoate metabolism: 12, 12
- Valine, leucine and isoleucine degradation: 12, 11
- Histidine metabolism: 10, 11
- Pentose phosphate pathway: 10, 9
- Heterolactic fermentation: 8, 11
- Propanoate metabolism: 8, 6
- Citrate cycle: 7, 6
- Lipoteichoic acid biosynthesis: 7, 9
- Other amino acid metabolism: 6, 5
- Oxidative phosphorylation: 5, 16
- Polyketide sugar unit biosynthesis: 4, 4
- Benzoate degradation: 3, 3
- Wall teichoic acid biosynthesis: 3, 8
- Biomass synthesis: 3, 0
- Glutathione metabolism: 3, 3
- Reactions with no subsystem: 1, 1
- Starch and sucrose metabolism (Starch): 1, 1

Biomass reaction biomass equation LLA specific: 0.0064 Polysaccharide units Lactis specific + 0.00074 DNA composition lactis specific + 0.00015 Lipoteichoic acid n16 with 0 38 ala and 062 gal + 0.119 peptidoglycan + 0.004201 Protein for biomass lactis specific v3 + 0.00329 RNA biosynthesis lactis + 39.4 ATP + 0.000138 Cardiolipin lactis specific + 0.0002 Coenzyme_A + 9.6e-05 diglucosyl 1 2 diacylglycerol + 39.4 H2O + 1.3e-05 1 lysyl phosphatidyl glycerol lactis specific + 1.3e-05 monoglucosyl 1 2 diacylglycerol + 0.002 Nicotinamide adenine dinucleotide + 6.1e-05 Phospatidylglycerol Lactis specific + 1e-05 5 6 7 8 Tetrahydrofolate + 1e-05 Thiamine_diphosphate + 0.0002 Undecaprenyl_diphosphate => 39.4 ADP + 39.4 H + 39.4 Phosphate